PWAR6 (Homo sapiens): relations recorded in Comparative Toxicogenomics Database

PWAR6 is affected by cyclosporin A [PMID 27989131]; doxorubicin [PMID 29803840]; entinostat [PMID 26272509]; methylmercury chloride [PMID 28001369]; valproic acid [PMID 25979313].